Efna5: innate immunity interactions
Curated in InnateDB. Organism: Mus musculus.

Stat4 interacts with Efna5 (transcriptional regulation; Efna5 dna). chromatin immunoprecipitation array, CD4-positive helper T cell, PMID 19710469